VPS35 (vacuolar protein sorting 35 homolog (S. cerevisiae))
Signalling relations curated in SPIKE. Organism: Homo sapiens.

Interacts with: GABARAPL2 (Y2H) [PMID 17145710, 17353931]; HGS (IP) [PMID 16713569]; H2AX (IP) [PMID 20000738]; TRAF6 (Y2H) [PMID 17145710, 17353931]; SNX1 (IP) [PMID 16189514]; MTNR1B (Y2H) [PMID 17145710]; VHL (Y2H) [PMID 17145710]; PRKAB1 (Y2H) [PMID 17145710, 17353931]; ZNF512B (Y2H) [PMID 15231748]; HLA-B (Y2H) [PMID 17145710, 17353931]; MCC (Y2H) [PMID 17145710, 17353931]